Hcst (MGI:MGI:1344360)
Organism: Mus musculus
Type: Gene Ontology causal activity model

Annotated activities:
- Hcst has protein binding; input Cd300c2 [physical interaction: PMID 12893283]
- Hcst has protein binding; input Klrk1 [physical interaction: PMID 12426565]
Other statements:
- Hcst (located in membrane) [sequence similarity: PMID 10528161]